Pathway: glycolysis
Organism: Chlamydia trachomatis serovar A (strain ATCC VR-571B / DSM 19440 / HAR-13)

Class: Carbohydrate degradation

Sub-pathway: D-glyceraldehyde 3-phosphate and glycerone phosphate from D-glucose
Step 2 of 4: Glucose-6-phosphate isomerase, gene pgi (CTA_0412), UniProt Q3KLX6, EC 5.3.1.9
  alpha-D-glucose 6-phosphate = beta-D-fructose 6-phosphate [RHEA:11816]
  Location: Cytoplasm
  Function: Catalyzes the reversible isomerization of glucose-6-phosphate to fructose-6-phosphate.
  Evidence for the pathway: by sequence model

Sub-pathway: D-glyceraldehyde 3-phosphate from glycerone phosphate
Step 1 of 1: Triosephosphate isomerase, gene tpiA (CTA_0355), UniProt Q3KM32, EC 5.3.1.1
  D-glyceraldehyde 3-phosphate = dihydroxyacetone phosphate [RHEA:18585]
  Location: Cytoplasm
  Evidence for the pathway: by sequence model

Sub-pathway: pyruvate from D-glyceraldehyde 3-phosphate
Step 2 of 5: Phosphoglycerate kinase, gene pgk (CTA_0754), UniProt Q3KL01, EC 2.7.2.3
  (2R)-3-phosphoglycerate + ATP = (2R)-3-phospho-glyceroyl phosphate + ADP [RHEA:14801]
  Location: Cytoplasm
  Evidence for the pathway: by sequence model
Step 3 of 5: 2,3-bisphosphoglycerate-dependent phosphoglycerate mutase, gene gpmA (CTA_0784), UniProt Q3KKX2, EC 5.4.2.11
  (2R)-2-phosphoglycerate = (2R)-3-phosphoglycerate [RHEA:15901]
  Evidence for the pathway: by sequence model
Step 4 of 5: Enolase, gene eno (CTA_0637), UniProt Q3KLB0, EC 4.2.1.11
  (2R)-2-phosphoglycerate = phosphoenolpyruvate + H2O [RHEA:10164]
  Cofactors: Mg(2+)
  Location: Cytoplasm. Secreted. Cell surface
  Function: Catalyzes the reversible conversion of 2-phosphoglycerate (2-PG) into phosphoenolpyruvate (PEP). It is essential for the degradation of carbohydrates via glycolysis.
  Evidence for the pathway: by sequence model
